Organism: Homo sapiens
Source: UniProt family, family

Members (5):
1. PABPC1, PABPC1L, PABPC3, PABPC4, PABPC4L

Category: Polyadenylate-binding protein type-1